Curated chemical-gene interactions, Comparative Toxicogenomics Database
Organism: Rattus norvegicus

Interactions in context:
- the compound inhibits the reaction [cobaltous chloride results in increased expression of EPO mRNA] (PMID 21863063)
- the compound inhibits the reaction [cobaltous chloride results in increased expression of EPO protein] (PMID 21863063)

Effects on cell and tissue processes:
- the compound results in decreased creatinine metabolic process, in Serum (PMID 20519374)

Compound: indole (MeSH C030374)
